Exploring the pathogenesis linking traumatic brain injury and epilepsy via bioinformatic analyses
Exploring the pathogenesis linking traumatic brain injury and epilepsy via bioinformatic analyses. Gengshui Zhao, et al. Front Aging Neurosci. 2022;14:1047908. PMC9686289, F8

miRNAs-shared genes regulatory network. The ovals represent miRNAs and squares represent shared genes. The red ovals represent miRNAs associated with interferon gamma signaling pathway.

Text mining of the figure suggests these Homo sapiens genes: ETS1, STAT1, GPR137B, GYG1, BSDC1, PLXNC1, INPP5D, AGO4, GDF11, MBD3, IGSF6, HSDL2, PIK3C2A, CRISPLD2, IBA57
